Reaction: acetyl-CoA + cystein-S-yl group = CoA + S-Substituted N-acetyl-L-cysteine
Not balanced or not checked.
Compounds:
- acetyl-CoA (MNXM1104266; chebi:57288), C23H34N7O17P3S, charge -4, SMILES CC(=O)SCCNC(=O)CCNC(=O)[C@H](O)C(C)(C)COP(=O)([O-])OP(=O)([O-])OC[C@H]1O[C@@H](N2C=NC3=C2N=CN=C3N)[C@H](O)[C@@H]1OP(=O)([O-])[O-]
- cystein-S-yl group (MNXM726954; chebi:32795), C3H6NO2S*, charge 0, SMILES [*]SCC(N)C(=O)O
- CoA (MNXM727276; chebi:57287), C21H32N7O16P3S, charge -4, SMILES CC(C)(COP(=O)([O-])OP(=O)([O-])OC[C@H]1O[C@@H](N2C=NC3=C2N=CN=C3N)[C@H](O)[C@@H]1OP(=O)([O-])[O-])[C@@H](O)C(=O)NCCC(=O)NCCS
- S-Substituted N-acetyl-L-cysteine (MNXM737353; sabiorkM:7250), C5H8NO3S*, charge 0, SMILES [*]SCC(NC(C)=O)C(=O)O

The same reaction in each source database:
- SABIO-RK: Acetyl-CoA + L-cysteine-S-conjugate = Coenzyme A + S-Substituted N-acetyl-L-cysteine

Names: cysteine-S-conjugate N-acetyltransferase
EC numbers: 2.3.1.80 (cysteine-S-conjugate N-acetyltransferase)
Source identifiers: SABIO-RK 3950
MetaNetX MNXR149046
